mTOR-dependent pathways and inhibitors
Clinical development of mTOR inhibitors in breast cancer. Cecile Vicier, et al. Breast Cancer Res. 2014;16(1):203-203. PMC3978635, Figure 2

mTOR-dependent pathways and inhibitors. Mammalian target of rapamycin (mTOR) depends on two pathways: the phosphatidylinositol-3-kinase (PI3K)-dependent pathway and the 5′ adenosine monophosphate-activated protein kinase (AMPK)-dependent pathway (the energy pathway). Various inhibitors have been reported to act on one kinase in each of the pathways. LKB1, liver kinase B1; mTORC, mTOR complex; TSC1/2, tuberous sclerosis 1/2.

Candidate Homo sapiens genes, from OCR of the figure and alias matching: PTEN, MTOR, TSC2, TSC1
